4-chloro-L-lysine (cpd38414) in ModelSEED biochemistry

formula C6H14ClN2O2, charge 1; SMILES [NH3+]CCC(Cl)C[C@H]([NH3+])C(=O)[O-]; InChIKey RARMVOFXKPZWMG-AKGZTFGVSA-O

Synonyms: (2S)-2,6-bis(azaniumyl)-4-chlorohexanoate; 4-chloro-L-lysine(1+); 4-chloro-L-lysinium; gamma-chloro-L-lysinium

ChEBI 143276

Formed in:
- O2 + 2-Oxoglutarate + L-Lysine + H+ + Cl- => H2O + CO2 + Succinate + 4-chloro-L-lysine (rxn54752)
Consumed in:
- O2 + 2 H+ + Donor-H2 + 4-chloro-L-lysine <=> H2O + NH3 + Formaldehyde + L-2-Amino-4-chloropent-4-enoate + Sulfur-Acceptors (rxn54753)